Type: protein
Organism: Homo sapiens

Targets:
- [this protein] acts, with unknown effect, on TCAP by phosphorylation at Ser157. PMID 9804419
- [this protein] up-regulates the quantity of OBSCN by relocalization. PMID 19840192

Regulator: TTN
Identifier: Q8WZ42
Protein name: Titin